Candidate Homo sapiens genes, from OCR of the figure and alias matching: WDTC1

Caption: Metabolic pathway for lactose degradation.
Paper: Differential Proteome Analysis: Two-Dimensional Nano-LC/MS of E. Coli Proteome Grown on Different Carbon Sources. Martin Vollmer, et al. J Biomol Tech. 2003 Jun;14(2):128-135. PMC2279909, F5
Pathway figure: Metabolic pathway for lactose degradation
